Curated chemical-gene interactions, Comparative Toxicogenomics Database
Organism: Rattus norvegicus

Interactions in context:
- the compound inhibits the reaction [nickel sulfate results in increased expression of BAK1 mRNA] (PMID 39515573)
- the compound inhibits the reaction [nickel sulfate results in increased expression of BAX mRNA] (PMID 39515573)
- the compound inhibits the reaction [nickel sulfate results in increased expression of BAX protein] (PMID 39515573)
- the compound inhibits the reaction [nickel sulfate results in decreased expression of BCL2 mRNA] (PMID 39515573)
- the compound inhibits the reaction [nickel sulfate results in decreased expression of BCL2 protein] (PMID 39515573)
- the compound inhibits the reaction [nickel sulfate results in increased expression of CASP1 mRNA] (PMID 39515573)
- the compound inhibits the reaction [nickel sulfate results in increased expression of CASP1 protein] (PMID 39515573)
- the compound inhibits the reaction [nickel sulfate results in increased expression of and results in increased cleavage of CASP3 protein] (PMID 39515573)
- the compound inhibits the reaction [nickel sulfate results in increased expression of CASP3 mRNA] (PMID 39515573)
- the compound inhibits the reaction [nickel sulfate results in increased expression of CASP9 mRNA] (PMID 39515573)
- the compound inhibits the reaction [nickel sulfate results in increased expression of CASP9 protein] (PMID 39515573)
- the compound inhibits the reaction [nickel sulfate results in increased expression of CYCS mRNA] (PMID 39515573)
- the compound inhibits the reaction [nickel sulfate results in increased expression of and results in increased cleavage of GSDMD protein] (PMID 39515573)
- the compound inhibits the reaction [nickel sulfate results in increased expression of GSDMD mRNA] (PMID 39515573)
- the compound inhibits the reaction [nickel sulfate results in increased expression of IL18 mRNA] (PMID 39515573)
- the compound inhibits the reaction [nickel sulfate results in increased expression of IL18 protein] (PMID 39515573)
- the compound inhibits the reaction [nickel sulfate results in increased expression of IL1B mRNA] (PMID 39515573)
- the compound inhibits the reaction [nickel sulfate results in increased expression of IL1B protein] (PMID 39515573)
- the compound inhibits the reaction [nickel sulfate results in increased secretion of LDHA protein] (PMID 39515573)
- the compound inhibits the reaction [nickel sulfate results in increased expression of NLRP3 mRNA] (PMID 39515573)
- the compound inhibits the reaction [nickel sulfate results in increased expression of NLRP3 protein] (PMID 39515573)
- the compound inhibits the reaction [nickel sulfate results in increased expression of PYCARD mRNA] (PMID 39515573)
- the compound inhibits the reaction [nickel sulfate results in increased expression of PYCARD protein] (PMID 39515573)
- the compound inhibits the reaction [nickel sulfate results in increased expression of TP53 mRNA] (PMID 39515573)
- the compound inhibits the reaction [nickel sulfate results in increased expression of TP53 protein] (PMID 39515573)

Effects on cell and tissue processes:
- the compound inhibits the reaction [nickel sulfate results in increased positive regulation of apoptotic process], in Heart, Myocardium, Myocytes, Cardiac, Cell Line (PMID 39515573)
- the compound inhibits the reaction [nickel sulfate results in increased positive regulation of pyroptosis], in Heart, Myocardium, Myocytes, Cardiac, Cell Line (PMID 39515573)

Compound: benzyloxycarbonyltyrosyl-valyl-alanyl-aspartic acid fluoromethyl ketone (MeSH C460579)
